Organism: Homo sapiens

Regulation collected from pathway and interaction resources:
1. AR (Androgen receptor) regulates transcription of [this gene product] [HTRIdb; PMID 20610535]

Intercellular roles and location: intracellular, plasma membrane

Target: RFTN2
Identifier: Q52LD8
Protein name: Raftlin-2